Ribosomal RNA large subunit methyltransferase E (gene RLME, UniProt Q2NHD6, HMDBP12058); also called 23S rRNA Um2552 methyltransferase, rRNA (uridine-2'-O-)-methyltransferase

Organism: Methanosphaera stadtmanae DSM 3091
EC: 2.1.1.166
Specific function: Specifically methylates the uridine in position 2552 of 23S rRNA at the 2'-O position of the ribose in the fully assembled 50S ribosomal subunit.
Domains: FtsJ (PF01728)

Associated metabolites:
2'-O-Methyluridine

Gene Ontology:
Cellular component: cytoplasm
Molecular function: rRNA (uridine-2'-O-)-methyltransferase activity

References:
PMID 16385054